Organism: not recorded

Reactions catalysed:
Glucose 1-phosphate + Water => D-Glucose + Phosphate

Enzyme or complex: Glucose-6-phosphatase (CG15400, UniProt A5XD07)